Pathway figure: Autophagy-lysosomal pathway (ALP) and ubiquitin-proteasome system (UPS) pathways under normal and pathological conditions
Paper: Interplay Between the Autophagy-Lysosomal Pathway and the Ubiquitin-Proteasome System: A Target for Therapeutic Development in Alzheimer’s Disease. Hianara A. Bustamante, et al. Front Cell Neurosci. 2018;12:126. PMC5954036, F1

Caption: Autophagy-lysosomal pathway (ALP) and ubiquitin-proteasome system (UPS) pathways under normal and pathological conditions. Proteins are tagged with ubiquitin conjugates through a sequential enzymatic mechanism involving three classes of enzymes, E1, E2 and E3. Under normal conditions, ubiquitylated substrates are recognized by ubiquitin receptors present in ALP and UPS pathways and efficiently eliminated. In the UPS, substrates are subsequently deubiquitylated by RPN11, a key step for substrate degradation and amino acid recycling. Free-Ub chains formed by RPN11 activity promote ALP function. Ubiquitin receptors in the ALP, in contrast to the UPS, form oligomers to facilitate substrate recognition and autophagosomal recruitment. Under aging and Alzheimer’s disease conditions there is a decrease in the function of the ALP and the UPS that reduces substrate degradation and amino acid recycling. Downregulation of RPN11 in Alzheimer’s disease (AD) decreases free-Ub chains disrupting substrate recognition, their recruitment into autophagosomes and their final degradation by the ALP. Altogether, leading to the accumulation of deleterious protein aggregates. Transcriptional regulation (Nrf1/2) and phosphorylation (kinases/phosphatases) play a crucial role in ALP and UPS function whereas their dysregulation is the focus of intense studies in aging and Alzheimer’s disease.
